3-Methoxy-4-hydroxy-5-polyprenylbenzoate
KEGG compound C17559
Also called: 3-Polyprenyl-4-hydroxy-5-methoxybenzoate; 3-Methoxy-4-hydroxy-5-all-trans-polyprenylbenzoate

Properties:
Formula: C13H16O4(C5H8)n

Reactions:
3,4-Dihydroxy-5-polyprenylbenzoate + S-Adenosyl-L-methionine <=> 3-Methoxy-4-hydroxy-5-polyprenylbenzoate + S-Adenosyl-L-homocysteine (R08771, EC 2.1.1.114)
3-Methoxy-4-hydroxy-5-polyprenylbenzoate <=> 2-Polyprenyl-6-methoxyphenol + CO2 (R08772, EC 4.1.1.130, 4.1.1.-)

Pathways:
Ubiquinone and other terpenoid-quinone biosynthesis (map00130)
Metabolic pathways (map01100)
Biosynthesis of secondary metabolites (map01110)
Biosynthesis of cofactors (map01240)

Modules:
Ubiquinone biosynthesis, eukaryotes, 4-hydroxybenzoate + polyprenyl-PP => ubiquinone (M00128)

Comment:
Generic compound in reaction hierarchy
n=5-9

Cross-references:
PubChem: 96023904
